MNXR115299: phosphatidylinositol diacylglycerol-lyase

Reaction: 1D-myo-inositol 1,2-cyclic phosphate + a 1,2-diacyl-sn-glycerol = phosphatidylinositol 40:3(1-)
Mass and charge balanced.
Compounds:
- 1D-myo-inositol 1,2-cyclic phosphate (MNXM2910; chebi:58484), C6H10O8P, charge -1, SMILES O=P1([O-])O[C@@H]2[C@H](O)[C@@H](O)[C@H](O)[C@@H](O)[C@@H]2O1
- a 1,2-diacyl-sn-glycerol (MNXM738562; metacycM:DIACYLGLYCEROL), C5H6O5*2, charge 0, SMILES [*]C(=O)OC[C@H](CO)OC([*])=O
- phosphatidylinositol 40:3(1-) (MNXM730327; chebi:132692), C11H16O13P*2, charge -1, SMILES [*]C(=O)OC[C@H](COP(=O)([O-])O[C@@H]1[C@H](O)[C@H](O)[C@@H](O)[C@H](O)[C@H]1O)OC([*])=O
EC numbers: 4.6.1.13 (phosphatidylinositol diacylglycerol-lyase)

The same reaction in each source database:
- MetaCyc 3.1.4.10-RXN: a 1-phosphatidyl-1D-myo-inositol => a 1,2-diacyl-sn-glycerol + D-myo-inositol 1,2-cyclic phosphate
